Pathway figure: Cellular mechanisms of estrogen-Induced vascular relaxation and remodeling
Paper: Experimental Benefits of Sex Hormones on Vascular Function and the Outcome of Hormone Therapy in Cardiovascular Disease. Reagan L Ross, et al. Curr Cardiol Rev. 2008 Nov;4(4):309-322. PMC2801863, F1

Caption: Cellular mechanisms of estrogen-Induced vascular relaxation and remodeling. In endothelial cells, estrogen binds to cytosolic/ nuclear ERs, activates MAPK, and stimulates gene transcription and eNOS expression. Estrogen also binds to surface membrane ERs and stimulates Ca2+ release from the endoplasmic reticulum, the MAPK/Akt pathway, eNOS activity and NO production. NO activates guanylate cyclase (GC) and increases cGMP which causes VSM relaxation by inhibiting Ca2+ influx and stimulating Ca2+ extrusion. Estrogen’s antioxidant effects cause decreases in NADPH and O2–• production and increases in NO bioactivity. Estrogen also activates cyclooxygenases (COX) and enhances the production of PGI2, which in turn activates adenylate cyclase (AC), increases cAMP, and causes VSM relaxation by mechanisms similar to those of cGMP. ER also increases the release of EDHF, activates K+ channels and causes VSM hyperpolarization and inhibition of Ca2+ influx via Ca2+ channels. Estrogen also activates cytosolic/nuclear ERs in VSM and inhibits growth factor (GF)-mediated activation of MAPK, gene transcription and VSM growth. Estrogen also binds to plasma membrane ERs, decrease [Ca2+]i and inhibit Ca2+- dependent MLC phosphorylation and VSM contraction. Estrogen also inhibits PKC-, MAPK- and Rho kinase and thereby leads to decreases in the myofilament force sensitivity to [Ca2+]i. Dashed arrows indicate inhibition. A: agonist, R: receptor, PLC: phospholipase C, PIP2: phospatidyinositol 4,5-bisphosphate, IP3: inositol 1,4,5-trisphosphate, DAG: diacylglycerol, SR: sarcoplasmic reticulum, CAM: calmodulin, MLC: myosin light chain, MLCK: MLC kinase, MLCP: MLC phosphatase, MEK: MAPK kinase, CaP: calponin, CaD: caldesmon.
